Pathway figure: Ischemia induces cell death by several distinct pathways, and Hsp70 reduces all of these
Paper: Regulation of apoptotic and inflammatory cell signaling in cerebral ischemia - the complex roles of Heat Shock Protein 70. Rona G. Giffard, et al. Anesthesiology. ;109(2):339-348. PMC2561962, Figure 1
Possible Homo sapiens genes, matched automatically to the figure's text: FAS, BAX, APAF1, CASP9

Caption: Ischemia induces cell death by several distinct pathways, and Hsp70 reduces all of these. Arrows indicate increased activity or amount while the barred ends indicate steps that are blocked or reduced when Hsp70 is overexpressed. These do not indicate direct protein-protein interactions in many cases, see text for details. Fas and the Tumor Necrosis Factor Receptor (TNFR) are transmembrane receptors with intracellular death domains that can induce apoptosis by activating caspase-8 via a pathway including Tumor Necrosis Factor Associated Factor (TRAF). Cyt C = cytochrome c, casp = caspase, JNK = c Jun N terminal Kinase, Akt=PKB, Apaf-1=apoptosis protease activating factor 1, ROS=reactive oxygen species, AIF=apoptosis inducing factor; Smac/DIABLO is a mitochondrial protein which upon release neutralizes the caspase inhibitory effects of inhibitor of apoptosis family proteins. Bcl-2 is an anti-apoptotic protein, Bax a proapoptotic member of the same family.
